L-threonine biosynthesis in Burkholderia cenocepacia (strain HI2424)

Class: Amino-acid biosynthesis

Sub-pathway: L-threonine from L-aspartate
Step 4 of 5: Homoserine kinase, gene thrB (Bcen2424_3867), UniProt A0AYX8, EC 2.7.1.39
  L-homoserine + ATP = O-phospho-L-homoserine + ADP + H(+) [RHEA:13985]
  Evidence for the pathway: by sequence model
